Pathway figure: Intracellular uptake of etoposide-loaded solid lipid nanoparticles induces an enhancing inhibitory effect on gastric cancer through mitochondria-mediated apoptosis pathway
Paper: Intracellular uptake of etoposide-loaded solid lipid nanoparticles induces an enhancing inhibitory effect on gastric cancer through mitochondria-mediated apoptosis pathway. Jiao Wang, et al. Int J Nanomedicine. 2014;9:3987-3998. PMC4149454, F11

Caption: Schematic representation of molecular mechanism of VP16-SLNs in enhancing the inhibitory effect on gastric cancer.Abbreviations: ΔΨ↓, the decrease of the ΔΨ; Cyt c, cytochrome c; EPR, enhanced permeability and retention; VP16-SLNs, VP16-loaded solid lipid nanoparticles.
